Organism: Homo sapiens
Source: UniProt family, family

Members (4):
FAM72A, FAM72B, FAM72C, FAM72D

Category: FAM72